Pathway figure: Mechanisms of drug resistance in cancer cells
Paper: Research Progress of Plant-Derived Natural Products against Drug-Resistant Cancer. Wenli Liu, et al. Nutrients. 2024 Mar;16(6). PMC10975298, F1
Candidate Homo sapiens genes, from OCR of the figure and alias matching: PGP, BAX, PTEN

Caption: The mechanisms of drug resistance in cancer cells. Two pathways are involved. The intracellular pathways include drug accumulation and absorption reduction, drug target inactivation or alterations, genes involved in apoptosis downregulation, and membrane lipid alteration. In the meantime, the extracellular pathways including EMT, CSCs, and TME also contribute to the development of drug resistance. Abbreviations: P-gP; P-glycoprotein, MRP; multidrug resistance-associated protein, BCRP; breast cancer resistance protein, LRP; lung cancer resistance protein, TME; tumor microenvironment, EMT; epithelial–mesenchymal transition, CSCs; cancer stem cells, Bcl-2; B-cell lymphoma 2, Bax; Bcl-2-associated X protein, Bak; Bcl-2 homologous antago-nist/killer, PTEN; phosphatase and tensin homolog deleted on chromosome 10, PI3K; phosphatidylinositol 3-kinase, AKT; protein kinase B, S1P; sphingosine phosphate, SK-1; sphingosine Kinase-1, GCS; glucosylceramide synthase, CTR1/2; copper transport protein 1/2, Topo; topoisomerase
